MNXR181528: alcohol dehydrogenase [NAD(P)+]

Reaction: (4R)-ipsdienol (MNXM30116) + NADP(+) (MNXM5) = decanal (MNXM7260) + NADPH (MNXM738702)
Not balanced or not checked.
Compounds:
- (4R)-ipsdienol (MNXM30116; chebi:84970), C10H16O, charge 0, SMILES C=CC(=C)C[C@@H](O)C=C(C)C
- NADP(+) (MNXM5; chebi:58349), C21H25N7O17P3, charge -3, SMILES NC(=O)C1=CC=C[N+]([C@@H]2O[C@H](COP(=O)([O-])OP(=O)([O-])OC[C@H]3O[C@@H](N4C=NC5=C4N=CN=C5N)[C@H](OP(=O)([O-])[O-])[C@@H]3O)[C@@H](O)[C@H]2O)=C1
- decanal (MNXM7260; chebi:31457), C10H20O, charge 0, SMILES CCCCCCCCCC=O
- NADPH (MNXM738702; chebi:57783), C21H26N7O17P3, charge -4, SMILES NC(=O)C1=CN([C@@H]2O[C@H](COP(=O)([O-])OP(=O)([O-])OC[C@H]3O[C@@H](N4C=NC5=C4N=CN=C5N)[C@H](OP(=O)([O-])[O-])[C@@H]3O)[C@@H](O)[C@H]2O)C=CC1
EC numbers: 1.1.1.71 (alcohol dehydrogenase [NAD(P)(+)])

The same reaction in each source database:
- ModelSEED rxn36202 (alcohol dehydrogenase [NAD(P)+]; ALCOHOL-DEHYDROGENASE-NADP+-RXN.c.metaexp.CPD-8490_CPD-8835_NADP_NADPH; alcohol dehydrogenase [NAD(P)]; alcohol:NAD(P)+ oxidoreductase; aldehyde reductase (NADPH/NADH); retinal reductase): NADP + 5 H+ + (+)-ipsdienol = NADPH + Decanal
